PRMT8 (protein arginine methyltransferase 8)
Homo sapiens, CollecTRI2

Regulator class: candidate transcription cofactor
Content: signed links from curated resources and from text mining of abstracts (ExTRI2); counts in brackets are statements of an increase or a decrease

Activated targets (7):
- AKT1 (AKT serine/threonine kinase 1): ExTRI2; PMID 28543863
- CREB1 (cAMP responsive element binding protein 1): ExTRI2; PMID 30054395
- EWSR1 (EWS RNA binding protein 1): ExTRI2; PMID 18698489
- GDNF (glial cell derived neurotrophic factor): ExTRI2 (2 up, 0 down); PMID 36914965
- LIN28A (lin-28 RNA binding posttranscriptional regulator A): ExTRI2 (3 up, 0 down); PMID 35275616
- SCN2A (sodium voltage-gated channel alpha subunit 2): ExTRI2; PMID 24737319
- SOX2 (SRY-box transcription factor 2): ExTRI2 (2 up, 0 down); PMID 28543863, 29721049

Repressed targets (1):
- TNF (tumor necrosis factor): ExTRI2; PMID 34216036

Targets with no sign in the literature, given a positive sign by the database's default rules (4):
- NANOG (Nanog homeobox): ExTRI2; PMID 29721049
- POU5F1 (POU class 5 homeobox 1): ExTRI2; PMID 29721049
- TEAD4 (TEA domain transcription factor 4): ExTRI2; PMID 35240980
- TNR (tenascin R): ExTRI2; PMID 27935040
